3,3',4,4'-tetrabromobiphenyl
Rattus norvegicus, Comparative Toxicogenomics Database, MeSH C036685

3,3',4,4'-tetrabromobiphenyl results in increased activity of protein:
- Ahr (PMID 28669845)
